# Lenalidomide (JAN/USAN/INN)
KEGG drug D04687
Also called: Revlimid (TN)

[Properties]
- Formula: C13H13N3O3
- Exact mass: 259.0957
- Mol weight: 259.26

[Efficacy]
- Antineoplastic, Immunomodulator, TNF-alpha inhibitor

[Diseases]
- Multiple myeloma
- Myelodysplastic syndromes (chromosome 5q deletion)
- Mantle cell lymphoma
- Follicular lymphoma

[Targets]
- TNF (TNFA, TNFSF2)

[Pathways of the targets]
- Cytokine-cytokine receptor interaction (hsa04060)
- NF-kappa B signaling pathway (hsa04064)
- Apoptosis (hsa04210)
- Hematopoietic cell lineage (hsa04640)
- Natural killer cell mediated cytotoxicity (hsa04650)
- TNF signaling pathway (hsa04668)

[Class]
- Antineoplastic
- DG03350  Thalidomide derivative
- Anti-inflammatory
- DG01985  Disease modifying anti-rheumatic drug (DMARD)
- DG01936  TNF inhibitor

[Classification]
- Anatomical Therapeutic Chemical (ATC) classification > L ANTINEOPLASTIC AND IMMUNOMODULATING AGENTS > L04 IMMUNOSUPPRESSANTS > L04A IMMUNOSUPPRESSANTS > L04AX Other immunosuppressants > L04AX04 Lenalidomide
- USP drug classification > Antineoplastics > Immunomodulatory Agents > Imides > Lenalidomide
- Therapeutic category of drugs in Japan > 4  Agents affecting cellular function > 42  Antineoplastics > 429  Miscellaneous > 4291  Other Antitumors
- Drug groups > Antineoplastic > DG03350  Thalidomide derivative > DG00744  Lenalidomide
- Drug groups > Anti-inflammatory > DG01985  Disease modifying anti-rheumatic drug (DMARD) > DG01936  TNF inhibitor > DG00744  Lenalidomide
- Drug classes > Immunological agent > DG01936  TNF inhibitor
- Drug classes > Antirheumatic agent > DG01985  Disease modifying anti-rheumatic drug (DMARD)
- Target-based classification of drugs > Cytokines and receptors > Cytokines > Tumor necrosis factors > TNF (TNFA, TNFSF2)
- New drug approvals in the USA [br08319.html] > New molecular entities and new therapeutic biological products
- New drug approvals in Europe [br08329.html] > European public assessment reports (EPAR) authorised medicine
- New drug approvals in the USA, Europe and Japan [br08328.html] > Approval dates by FDA, EMA and PMDA
- Pharmacogenomic biomarkers [br08341.html] > Polymorphisms and mutations affecting drug response

[Comment]
- Thalidomide derivative
- Therapeutic category: 4291
- ATC code: L04AX04
- Chemical structure group: DG00744
- Product (DG00744): D04687<JP/US> D09813<JP>

[Cross-references]
- CAS: 191732-72-6
- PubChem: 47206522
- ChEBI: 63791
- LigandBox: D04687
- NIKKAJI: J1.121.689G
